# EP300 (EP300 lysine acetyltransferase) (part 2 of 2)

Organism: Homo sapiens
Source: CollecTRI2
Regulator class: transcription cofactor
Content: signed links from curated resources and from text mining of abstracts (ExTRI2); counts in brackets are statements of an increase or a decrease

Activated targets, continued:
- POU5F1: ExTRI2 (4 up, 0 down); PMID 23272250, 24500196, 31982829, 24059348, 27300003, 25007265
- PPA1: ExTRI2 (2 up, 0 down); PMID 25923237
- PPARD: ExTRI2 (2 up, 0 down); PMID 24610641
- PPARG: ExTRI2 (5 up, 0 down); PMID 11884404, 30307152, 20660480, 18710950, 20478996, 23236157
- PPARGC1A: ExTRI2; PMID 31655022
- PPL: ExTRI2; PMID 19583808
- PPM1G: ExTRI2; PMID 34290239
- PPP2CA: ExTRI2; PMID 21420382
- PPP3CA: ExTRI2 (2 up, 0 down); PMID 26476216, 23316072, 21292824
- PRDX6: ExTRI2; PMID 18172866
- PRKCA: ExTRI2; PMID 32802198
- PRKCD: ExTRI2 (4 up, 0 down); PMID 21467032, 21307242, 25342743
- PRL: ExTRI2 (4 up, 0 down); PMID 11266512, 11416037, 35358514, 11266513
- PRLR: ExTRI2; PMID 11266513
- PSAT1: ExTRI2; PMID 34551291
- PSEN1: ExTRI2; PMID 25051175
- PSG5 (pregnancy specific beta-1-glycoprotein 5): ExTRI2 (2 up, 0 down); PMID 23418492
- PSPH: ExTRI2; PMID 34551291
- PTEN (phosphatase and tensin homolog): ExTRI2 (2 up, 0 down); PMID 20089040, 17330857
- PTGS2: ExTRI2, TRRUST (51 up, 1 down); PMID 12471036, 12057991, 17237818, 17395887, 15238218, 14976201, 35184402, 7166325 and 42 more
- PTTG1: ExTRI2 (2 up, 0 down); PMID 19539243, 35033090
- PVT1: ExTRI2; PMID 33763107
- PYCR1: ExTRI2; PMID 35654390
- QKI: ExTRI2 (3 up, 0 down); PMID 30760518
- RALBP1: ExTRI2; PMID 23419874
- RARB (retinoic acid receptor beta): ExTRI2, GOA (2 up, 0 down); PMID 17641689, 12392082, 20164929
- RARG: ExTRI2; PMID 23791815
- RB1: ExTRI2; PMID 22891251
- RBM14: ExTRI2; PMID 37060064
- RCOR1: ExTRI2; PMID 35205642
- RELA: ExTRI2, TRRUST (9 up, 2 down); PMID 21146504, 9788595, 34226514, 31934006, 16926151, 23891677, 28943877, 11259436 and 2 more
- REN: ExTRI2 (2 up, 0 down); PMID 26552350
- RHOA: ExTRI2, Pavlidis2021 (4 up, 2 down); PMID 20383141, 29091886, 36275894
- RHOB: ExTRI2 (9 up, 0 down); PMID 24636898, 21565167, 21084431, 24121479
- RORA: ExTRI2; PMID 29217191
- RP1 (RP1 axonemal microtubule associated): ExTRI2; PMID 31073122
- RPL29 (ribosomal protein L29): ExTRI2; PMID 33705753
- RPL36: ExTRI2; PMID 33705753
- RPS6KB1: ExTRI2; PMID 19961954
- RUNX2: ExTRI2 (3 up, 0 down); PMID 31512358, 35180610, 20851880, 19324883
- RXRA: ExTRI2 (3 up, 0 down); PMID 9812988, 10688650, 17761950
- S100A8: ExTRI2; PMID 32733885
- SATB2: ExTRI2; PMID 30858153
- SCARB1: ExTRI2; PMID 27320013
- SCN8A: ExTRI2; PMID 30736806
- SCT: ExTRI2 (2 up, 0 down); PMID 9512516, 10807420
- SELE (selectin E): ExTRI2; PMID 9096323, 15671023, 18292233
- SEMA3B (semaphorin 3B): ExTRI2; PMID 37701532
- SERPINE1: ExTRI2 (6 up, 1 down); PMID 23235480, 26944191, 27671770, 25446993, 38107584, 16169848, 38129484, 22033265
- SFTPB: ExTRI2; PMID 11076796
- SFTPC: ExTRI2 (2 up, 0 down); PMID 30887098, 14645514
- SKP2: ExTRI2, Pavlidis2021 (3 up, 0 down); PMID 22252296, 19329185, 28486106
- SLC11A1: ExTRI2; PMID 12840021
- SLC15A1: ExTRI2; PMID 25016014, 34031358
- SLC26A3: ExTRI2; PMID 11431425
- SLC2A1: ExTRI2; PMID 34478711, 18268343, 16867872
- SLC2A2: ExTRI2, TFactS (2 up, 0 down); PMID 11978637
- SLC38A6: ExTRI2; PMID 35901507
- SLC5A5: ExTRI2; PMID 15919754
- SLC8A1: ExTRI2 (3 up, 0 down); PMID 19638401, 30089272
- SMAD2: ExTRI2 (2 up, 0 down); PMID 23825360
- SMAD3: ExTRI2 (4 up, 0 down); PMID 38019188, 17074765, 19297328, 16619037
- SMAD4: ExTRI2; PMID 10636916
- SMARCC1: ExTRI2; PMID 16341126
- SMPD3: ExTRI2 (2 up, 0 down); PMID 27013100
- SNAI1: ExTRI2 (6 up, 0 down); PMID 21629263, 28296173, 21885439, 21764211, 30862505, 26199140, 31908099
- SNAI2: ExTRI2 (5 up, 0 down); PMID 36932397, 26841870, 36384125, 30862505, 26810856
- SOCS2: ExTRI2; PMID 25088465
- SOD2: ExTRI2; PMID 36193777, 11823712
- SOD3: ExTRI2; PMID 29842805
- SOX2: ExTRI2 (7 up, 0 down); PMID 25007265, 32541667, 24736545, 35401817, 31982829, 34762910, 27300003, 25116380
- SOX4: ExTRI2; PMID 22072553
- SOX9: ExTRI2 (4 up, 0 down); PMID 20609350, 19103169, 29145650, 15623506, 24934569, 12732631, 21628799
- SP3: ExTRI2; PMID 25342743
- SPHK1: ExTRI2, IntAct (2 up, 0 down); PMID 24759103, 26590717, 30865882
- SPI1: ExTRI2; PMID 16210620
- SPP1: ExTRI2, TFactS (4 up, 2 down); PMID 20339243, 21467818, 21257959, 30585266, 18410224, 25188294, 37979214, 25007265
- SREBF1: ExTRI2 (4 up, 0 down); PMID 35285066, 12640139, 33922983
- SREBF2: ExTRI2; PMID 12640139
- SRF: ExTRI2; PMID 20685657
- SRY: ExTRI2; PMID 29145650
- STAT2 (signal transducer and activator of transcription 2): ExTRI2; PMID 8848048
- STAT3: ExTRI2 (4 up, 0 down); PMID 33531691, 11773079, 37792308, 16285960, 22142222, 15649887
- STAT5A: ExTRI2; PMID 12091337
- STAT6: ExTRI2 (2 up, 0 down); PMID 26899911, 15145939, 10373589
- STC1: ExTRI2; PMID 19628018
- STC2: ExTRI2; PMID 19786016
- STRIP2: ExTRI2; PMID 36639675
- SUCO: ExTRI2; PMID 9887100
- TADA3: ExTRI2; PMID 28759294
- TAGLN: ExTRI2; PMID 16876108
- TAS2R64P: ExTRI2; PMID 21530567, 18089809, 19842032, 15199112, 14966289
- TAT: ExTRI2 (5 up, 0 down); PMID 12887902, 9811832, 15171254, 20578042
- TBXAS1: ExTRI2, TRRUST, SIGNOR (5 up, 0 down); PMID 14565864
- TCF3: ExTRI2; PMID 22207202, 9566915
- TCF4: ExTRI2 (4 up, 0 down); PMID 15806138, 18595660
- TERF2: ExTRI2; PMID 27782152, 23307557
- TERT: ExTRI2 (2 up, 0 down); PMID 14678994, 37768037, 17967894
- TFAP2A: ExTRI2 (2 up, 0 down); PMID 12586840, 20435671
- TFF2: ExTRI2; PMID 19541923
- TGFB1: ExTRI2 (4 up, 2 down); PMID 16179804, 31365430, 31929749, 33753114, 16817232
- TGFB2: ExTRI2; PMID 10567368, 28341962, 16787918
- TGFBR2: ExTRI2 (3 up, 0 down); PMID 15647279, 20410122
- TH: ExTRI2; PMID 32001620
- THAP10: ExTRI2; PMID 28539478
- TIMD4: ExTRI2 (2 up, 0 down); PMID 26899911, 33976313
- TIMELESS: ExTRI2; PMID 33971927
- TLR2: ExTRI2; PMID 17728249, 26708616
- TMPO: ExTRI2; PMID 35760875
- TMPRSS2: ExTRI2; PMID 22174411
- TNC: ExTRI2; PMID 31004519
- TNF: ExTRI2, IntAct (8 up, 4 down); PMID 19103749, 37406095, 16365438, 10913190, 27075886, 25496032, 16428436, 29091886 and 6 more
- TNFAIP2: ExTRI2; PMID 34112215
- TNFRSF10B: ExTRI2 (3 up, 0 down); PMID 17027647, 30958996
- TNFRSF1A: ExTRI2 (2 up, 0 down); PMID 31680958
- TNFSF10: ExTRI2 (2 up, 0 down); PMID 22415975
- TNFSF13B: ExTRI2 (2 up, 0 down); PMID 17869641, 22537850
- TNNT2: ExTRI2; PMID 25101666
- TNPO2: ExTRI2; PMID 31605449
- TP53: ExTRI2 (57 up, 14 down); PMID 15965232, 21041953, 11591713, 18552833, 28337291, 11073993, 38019188, 19805293 and 71 more
- TP73: ExTRI2, TRRUST (6 up, 0 down); PMID 11115495, 15965232, 10648616, 12789260, 15865926, 15175157, 17044134, 23318434 and 1 more
- TPO: ExTRI2 (3 up, 0 down); PMID 10924503
- TREM1 (triggering receptor expressed on myeloid cells 1): ExTRI2; PMID 22890222
- TRIB3: ExTRI2; PMID 37980971
- TRIM22: ExTRI2, TRRUST (5 up, 0 down); PMID 23670564
- TRIM27: ExTRI2; PMID 33251042
- TRIM63: ExTRI2; PMID 22292478
- TSR1: ExTRI2; PMID 32102773
- TULP3: ExTRI2; PMID 33187986
- TWIST1: ExTRI2 (2 up, 0 down); PMID 21764211, 31908099
- TXN: ExTRI2; PMID 19592618
- TXNIP: ExTRI2 (5 up, 0 down); PMID 37095099, 19411249, 24897113, 33560565, 26806835
- UBE2B: ExTRI2; PMID 17050667
- UBE2C: ExTRI2 (2 up, 0 down); PMID 21454660, 21593191
- UCA1 (urothelial cancer associated 1): ExTRI2; PMID 30426155
- UCP3: ExTRI2; PMID 17884810
- VCAM1: ExTRI2, TRRUST (15 up, 0 down); PMID 19281832, 16288471, 18182168, 9096323, 23153039, 18227124, 26071554
- VEGFA: ExTRI2, TRRUST (17 up, 4 down); PMID 22789427, 20368990, 27808477, 15919761, 15735682, 26988756, 35851415, 19336759 and 13 more
- VEGFD: ExTRI2 (2 up, 0 down); PMID 35957720
- VGF: ExTRI2; PMID 11755530
- VHL (von Hippel-Lindau tumor suppressor): ExTRI2 (2 up, 0 down); PMID 25749518
- VIM: ExTRI2 (3 up, 1 down); PMID 24530506, 24935383, 28356956, 30862505
- VMP1: ExTRI2 (2 up, 0 down); PMID 32655498, 22535956
- WT1: ExTRI2, TRRUST (6 up, 0 down); PMID 15752709, 18064385
- YAP1: ExTRI2 (2 up, 0 down); PMID 38048728, 31171701
- ZBTB16: ExTRI2; PMID 30672466
- ZBTB7B: ExTRI2; PMID 20810990
- ZEB1: ExTRI2, TRRUST (3 up, 2 down); PMID 16804902, 35982471, 27829995, 25251281, 30862505, 28638460, 26199140, 36349605 and 2 more
- ZNF350: ExTRI2; PMID 25749518
- ZNF845: ExTRI2; PMID 16461841

Repressed targets (98):
- ABCA1 (ATP binding cassette subfamily A member 1): ExTRI2 (4 up, 1 down); PMID 14764426, 23686490
- ABCG2 (ATP binding cassette subfamily G member 2 (JR blood group)): ExTRI2 (1 up, 1 down); PMID 33167919, 28341962
- AHR (aryl hydrocarbon receptor): ExTRI2 (1 up, 1 down); PMID 36056390, 10666294
- ALPL (alkaline phosphatase, biomineralization associated): ExTRI2; PMID 30585266, 37979214
- ASS1 (argininosuccinate synthase 1): ExTRI2 (1 up, 2 down); PMID 28883660
- ATAT1 (alpha tubulin acetyltransferase 1): ExTRI2; PMID 24619423
- ATG4B (autophagy related 4B cysteine peptidase): ExTRI2; PMID 36056541
- ATM (ATM serine/threonine kinase): ExTRI2; PMID 23706308
- ATR (ATR checkpoint kinase): ExTRI2 (1 up, 1 down); PMID 22807682
- ATXN1 (ataxin 1): ExTRI2 (0 up, 2 down); PMID 36629882
- BCL11B (BCL11 transcription factor B): ExTRI2; PMID 22700985
- BCL2L1 (BCL2 like 1): ExTRI2 (2 up, 1 down); PMID 31659122, 19047049
- BCL2L11 (BCL2 like 11): ExTRI2 (1 up, 4 down); PMID 27452907, 31074088, 33613771
- BIK (BCL2 interacting killer): ExTRI2; PMID 33613771
- BIRC5 (baculoviral IAP repeat containing 5): ExTRI2, TRRUST, NTNU Curated (2 up, 2 down); PMID 19102934, 20660371, 26001729
- BRD4 (bromodomain containing 4): ExTRI2 (0 up, 2 down); PMID 32943995, 38106051
- CA9 (carbonic anhydrase 9): ExTRI2, TRRUST (2 up, 1 down); PMID 16270297, 25843777
- CDC25B (cell division cycle 25B): ExTRI2 (1 up, 2 down); PMID 22132193, 34484679
- CDH1 (cadherin 1): ExTRI2 (6 up, 6 down); PMID 24035280, 26921506, 30862505, 28296173, 28341962, 28356956, 24270410, 16116478 and 7 more
- CDH2 (cadherin 2): ExTRI2 (1 up, 1 down); PMID 24530506, 28356956
- CDK9 (cyclin dependent kinase 9): ExTRI2 (0 up, 3 down); PMID 36924113, 17452463
- CIC (capicua transcriptional repressor): ExTRI2; PMID 34642317
- CITED2 (Cbp/p300 interacting transactivator with ED-rich tail 2): ExTRI2; PMID 35656479
- CLCA2 (chloride channel accessory 2): ExTRI2; PMID 29536528
- COL1A1 (collagen type I alpha 1 chain): ExTRI2 (1 up, 1 down); PMID 30585266, 32759223, 30626716, 25188294, 37979214
- COPS2 (COP9 signalosome subunit 2): ExTRI2; PMID 23441852
- CREBBP (CREB binding lysine acetyltransferase): ExTRI2, TRRUST; PMID 9651310, 15225550
- CSF1 (colony stimulating factor 1): ExTRI2; PMID 33431788
- CYBB (cytochrome b-245 beta chain): TRRUST; PMID 14605447
- CYP19A1 (cytochrome P450 family 19 subfamily A member 1): ExTRI2 (1 up, 1 down); PMID 18083712, 30152543, 30409902
- DCTN6 (dynactin subunit 6): ExTRI2 (1 up, 1 down); PMID 24789432, 22867947, 16325578
- DMP1 (dentin matrix acidic phosphoprotein 1): ExTRI2 (1 up, 1 down); PMID 31112333, 15308641, 25288362, 25007265
- EIF4EBP1 (eukaryotic translation initiation factor 4E binding protein 1): ExTRI2; PMID 33850273
- EPAS1 (endothelial PAS domain protein 1): ExTRI2 (3 up, 1 down); PMID 35839978
- EPCAM (epithelial cell adhesion molecule): ExTRI2 (0 up, 2 down); PMID 11505407
- EPHB2 (EPH receptor B2): ExTRI2; PMID 19366806
- EPHB4 (EPH receptor B4): ExTRI2; PMID 19366806
- EWSR1 (EWS RNA binding protein 1): ExTRI2; PMID 34345016
- F7 (coagulation factor VII): ExTRI2 (1 up, 1 down); PMID 19996301, 22402494
- FTH1 (ferritin heavy chain 1): ExTRI2; PMID 16611629
- GLB1 (galactosidase beta 1): ExTRI2; PMID 12414652
- GYS2 (glycogen synthase 2): ExTRI2; PMID 30584071
- HCAR2 (hydroxycarboxylic acid receptor 2): ExTRI2; PMID 25735954
- HDAC6 (histone deacetylase 6): ExTRI2; PMID 19344692
- HIPK2 (homeodomain interacting protein kinase 2): ExTRI2 (1 up, 1 down); PMID 29170424, 19828042
- HMOX1 (heme oxygenase 1): ExTRI2 (1 up, 3 down); PMID 37415103, 15833736, 30400002, 30466621, 28846111, 23583297
- HOXA10 (homeobox A10): ExTRI2; PMID 35593126
- IBSP (integrin binding sialoprotein): ExTRI2; PMID 30585266, 37979214
- IGF1R (insulin like growth factor 1 receptor): ExTRI2; PMID 17600529, 30917366
- JUNB (JunB proto-oncogene, AP-1 transcription factor subunit): ExTRI2; PMID 8754832, 25753664
- KPNA4 (karyopherin subunit alpha 4): ExTRI2 (0 up, 2 down); PMID 32943995
- KRAS (KRas proto-oncogene, GTPase): ExTRI2; PMID 37779142
- KRT17 (keratin 17): ExTRI2; PMID 33236603
- LAMA3 (laminin subunit alpha 3): ExTRI2, TRRUST (0 up, 3 down); PMID 10713141
- LAMC2 (laminin subunit gamma 2): ExTRI2; PMID 10713141
- LDHA (lactate dehydrogenase A): ExTRI2 (1 up, 1 down); PMID 20368990
- LDHB (lactate dehydrogenase B): ExTRI2; PMID 33248168
- LPL (lipoprotein lipase): ExTRI2; PMID 11884404
- MALAT1 (metastasis associated lung adenocarcinoma transcript 1): ExTRI2; PMID 29657262
- MARCO (macrophage receptor with collagenous structure): ExTRI2 (2 up, 1 down); PMID 32512637
- MIR142 (microRNA 142): ExTRI2 (0 up, 2 down); PMID 22367739, 32111926
- MIR449A (microRNA 449a): ExTRI2; PMID 34737955
- MMP13 (matrix metallopeptidase 13): ExTRI2 (4 up, 4 down); PMID 17179173, 19423655, 30585266, 11502752, 38035043, 37979214
- MUC5AC (mucin 5AC, oligomeric mucus/gel-forming): ExTRI2; PMID 30628655
- NFIA (nuclear factor I A): ExTRI2; PMID 26859354
- NFKBIA (NFKB inhibitor alpha): ExTRI2 (1 up, 1 down); PMID 12700242, 26247921
- NLRP3 (NLR family pyrin domain containing 3): ExTRI2 (1 up, 1 down); PMID 37115345, 32140068
- NPM1 (nucleophosmin 1): ExTRI2 (2 up, 1 down); PMID 16170350
- NQO1 (NAD(P)H quinone dehydrogenase 1): ExTRI2; PMID 23583297
- NR0B2 (nuclear receptor subfamily 0 group B member 2): ExTRI2, TRRUST (5 up, 2 down); PMID 18842595, 27474009, 21504366
- NR1H4 (nuclear receptor subfamily 1 group H member 4): ExTRI2, TRRUST (1 up, 1 down); PMID 18842595, 19883617, 26867564
- NR3C2 (nuclear receptor subfamily 3 group C member 2): ExTRI2 (0 up, 2 down); PMID 25707758
- PAX5 (paired box 5): ExTRI2 (1 up, 1 down); PMID 10688639, 17671180
- PDGFRB (platelet derived growth factor receptor beta): ExTRI2 (3 up, 2 down); PMID 15454570, 18697203, 29263300
- PIK3C3 (phosphatidylinositol 3-kinase catalytic subunit type 3): ExTRI2 (2 up, 2 down); PMID 28844862, 28980854
- PRKAA2 (protein kinase AMP-activated catalytic subunit alpha 2): ExTRI2; PMID 22318606, 30089272
- RAD51 (RAD51 recombinase): ExTRI2, TRRUST (3 up, 1 down); PMID 23285190, 22174876, 26972001
- RGS10 (regulator of G protein signaling 10): ExTRI2; PMID 34339853
- RGS2 (regulator of G protein signaling 2): ExTRI2; PMID 35430356
- RUNX3 (RUNX family transcription factor 3): ExTRI2; PMID 15138260
- SIRT1 (sirtuin 1): ExTRI2 (1 up, 1 down); PMID 35907249, 15632193
- SIRT4 (sirtuin 4): ExTRI2; PMID 36646410
- SLC51B (SLC51 subunit beta): ExTRI2 (1 up, 1 down); PMID 32005758, 26867564
- SMAD7 (SMAD family member 7): ExTRI2, IntAct (2 up, 2 down); PMID 25303530, 10839991, 16285943, 17098745, 19266485
- SNORD17 (small nucleolar RNA, C/D box 17): ExTRI2; PMID 35034103
- SOCS3 (suppressor of cytokine signaling 3): ExTRI2; PMID 21292824, 18571793, 18782771, 17947670
- SP7 (Sp7 transcription factor): ExTRI2, Pavlidis2021; PMID 18056716, 31112333, 21597276
- STRA8 (stimulated by retinoic acid 8): ExTRI2 (3 up, 2 down); PMID 23785470
- TAPBP (TAP binding protein): ExTRI2, TFactS (0 up, 2 down); PMID 20663889
- TBX21 (T-box transcription factor 21): ExTRI2; PMID 23471993
- TCL1A (TCL1 family AKT coactivator A): ExTRI2; PMID 17548807
- TGFA (transforming growth factor alpha): ExTRI2; PMID 37406095
- THBD (thrombomodulin): ExTRI2, TRRUST (0 up, 2 down); PMID 15677570, 27082844
- TSLP (thymic stromal lymphopoietin): ExTRI2 (0 up, 2 down); PMID 30503244, 35409338
- TYRP1 (tyrosinase related protein 1): ExTRI2; PMID 7824265
- VRK1 (VRK serine/threonine kinase 1): ExTRI2 (0 up, 4 down); PMID 18612383
- VRK2 (VRK serine/threonine kinase 2): ExTRI2 (0 up, 2 down); PMID 18612383
- YY1 (YY1 transcription factor): ExTRI2, TRRUST (1 up, 3 down); PMID 11486036, 7758944, 8663457, 37085894

Targets with no sign in the literature, given a positive sign by the database's default rules (215):
- SLC7A5: ExTRI2; PMID 26944194
- IGF1: ExTRI2, TRRUST; PMID 18281476
- KLF2: ExTRI2; PMID 15835916
- IGLL1: ExTRI2; PMID 22384255, 12748286
- CUX1: ExTRI2; PMID 10852958
- NEIL3: ExTRI2; PMID 32033115
- NEIL2: ExTRI2; PMID 15175427
- MAML1: ExTRI2; PMID 17300219
- MIR132: ExTRI2; PMID 20418869
- KLF17: ExTRI2; PMID 25911104
- NAT1: ExTRI2; PMID 32487734
- HSPA5: ExTRI2; PMID 15899857
- FOXA1: ExTRI2; PMID 19897491
- GABRA1: ExTRI2; PMID 28798030
- MAP2K6: ExTRI2; PMID 29313809
- WTAP: ExTRI2; PMID 35761192
- CTTN: ExTRI2; PMID 18850005
- FMOD (fibromodulin): ExTRI2; PMID 20682789
- CYP2D6: ExTRI2; PMID 25381333
- CCR6 (C-C motif chemokine receptor 6): ExTRI2; PMID 25833398
- GLI2: ExTRI2; PMID 37950038
- CDT1 (chromatin licensing and DNA replication factor 1): ExTRI2; PMID 19276081
- ZNF148: ExTRI2; PMID 12840224, 10899165
- AURKA: ExTRI2; PMID 23966163
- CFLAR: ExTRI2; PMID 20203265
- RAB29: ExTRI2; PMID 22232350
- NCOA3: ExTRI2; PMID 23660594
- CASP7: ExTRI2; PMID 27089142
- PARK7: ExTRI2; PMID 36902085
- AURKB: ExTRI2; PMID 31894128
- IRF2: ExTRI2; PMID 11304541
- IRS2: ExTRI2; PMID 34151583
- METTL24: ExTRI2; PMID 36311770
- HBG1: ExTRI2; PMID 23607989
- IKBKB: ExTRI2; PMID 28428115
- FEN1: ExTRI2; PMID 11430825
- ITM2C: ExTRI2; PMID 22207202
- NFAT5: ExTRI2; PMID 36068919
- THYN1: ExTRI2; PMID 12384300
- AGO2: ExTRI2; PMID 30305728
- HDAC2: ExTRI2; PMID 24948597
- RFX6: ExTRI2; PMID 35402865
- PDGFB: ExTRI2; PMID 34953958
- SLC9A2: TRRUST; PMID 11254504
- MYH2: ExTRI2; PMID 33441918
- EZH2: TRRUST; PMID 25088689
- WNT4: ExTRI2; PMID 15964998
- OSCAR: ExTRI2; PMID 20466061
- STK38L: ExTRI2; PMID 31427083
- RECQL4: ExTRI2; PMID 19299466
- MLH1: ExTRI2; PMID 24035280
- TIGAR: ExTRI2; PMID 23591450
- WRN: ExTRI2; PMID 18398454
- SELP: ExTRI2; PMID 23717578
- BTK: ExTRI2; PMID 19949111
- HSP90AB1 (heat shock protein 90 alpha family class B member 1): ExTRI2; PMID 15284248
- DROSHA: ExTRI2; PMID 24009686
- INHBE: ExTRI2; PMID 17478422
- CFTR: ExTRI2; PMID 23689137
- DDX19A: ExTRI2; PMID 20663877
- ADAMDEC1: ExTRI2; PMID 30352365
- KLF11: ExTRI2; PMID 19843526
- ZBTB7A: ExTRI2; PMID 25875864
- RETN: ExTRI2; PMID 11901161, 15047602
- EGLN3: ExTRI2; PMID 24236097
- CYP24A1: ExTRI2; PMID 15601867
- S100A4: TRRUST; PMID 17143014
- RBM15: ExTRI2; PMID 35381326
- MCL1: ExTRI2; PMID 34758305
- PPARA: ExTRI2; PMID 26983400
- MEF2D: ExTRI2; PMID 16264271
- HLA-DRA: ExTRI2; PMID 26871568
- TNFSF11: ExTRI2; PMID 15601870
- GZMB: ExTRI2; PMID 18724371
- CEACAM5: ExTRI2; PMID 28341962
- KRT18: ExTRI2; PMID 12140315
- TNP2: ExTRI2; PMID 19710011
- PHLDA1: ExTRI2; PMID 37155089
- PRRX1 (paired related homeobox 1): ExTRI2; PMID 30962627
- ACTA2: ExTRI2; PMID 32759223
- EPHB3: ExTRI2; PMID 25277775
- CD48: ExTRI2; PMID 33225787
- BANP: ExTRI2; PMID 22074660
- CCNB2: ExTRI2, TRRUST; PMID 12482752
- PRM1: ExTRI2; PMID 35783678
- WNT5A: ExTRI2; PMID 34663428
- TP63: ExTRI2; PMID 15965232
- S100A14: ExTRI2; PMID 35917972
- CAPN9: ExTRI2; PMID 28341962
- TGM2 (transglutaminase 2): ExTRI2; PMID 27262403
- HDAC1: ExTRI2; PMID 18722353, 24948597
- COMMD1: ExTRI2; PMID 25074812
- SETD2: ExTRI2; PMID 26172293
- SMYD3: ExTRI2; PMID 26695438
- MAPT: ExTRI2; PMID 30572013
- SLC16A1: ExTRI2; PMID 35402865
- BATF: ExTRI2; PMID 27548527
- KAT5: ExTRI2; PMID 16001085
- CCND2: ExTRI2; PMID 22002310
- LINC01605: ExTRI2; PMID 34544413
- PTPRC: ExTRI2; PMID 27829444
- PGP: ExTRI2; PMID 22154511
- SCD (stearoyl-CoA desaturase): ExTRI2; PMID 22279139
- VEGFB: ExTRI2; PMID 32954823
- HOXC-AS3 (HOXC cluster antisense RNA 3): ExTRI2; PMID 37548102
- LIN28B: ExTRI2; PMID 26028027
- ID4: ExTRI2; PMID 21293053
- RAB22A: ExTRI2; PMID 32685017
- DSCAM-AS1: ExTRI2; PMID 29462945
- IL17F: ExTRI2; PMID 22244845
- TRIM50: ExTRI2; PMID 24308962
- NR4A3: ExTRI2; PMID 33421904
- NR2C1: ExTRI2; PMID 17389641
- BECN1: ExTRI2; PMID 26008601
- SACK1H: ExTRI2; PMID 30842470
- PCYT2: ExTRI2; PMID 31580889
- STAR: ExTRI2; PMID 19150388
- IFI27: ExTRI2; PMID 36425530
- NNMT: ExTRI2; PMID 30672466
- CXCL9: ExTRI2; PMID 30382871
- PRMT1: ExTRI2; PMID 28883095
- IL4R: ExTRI2; PMID 14678968
- RPS6KB2: ExTRI2; PMID 19961954
- NSD1: ExTRI2; PMID 37402365
- TNFRSF8: ExTRI2; PMID 36456744
- HSP90AA1: ExTRI2; PMID 21041953, 28289734
- IGHD: ExTRI2; PMID 16799696
- PACERR: ExTRI2; PMID 35526050
- DDX5: ExTRI2; PMID 20663877
- LSS: ExTRI2; PMID 30585266
- KLF9: ExTRI2; PMID 33184061
- ACLY: ExTRI2; PMID 37801083, 30473486
- ZEB2: ExTRI2; PMID 26199140
- KTN1: ExTRI2; PMID 33480975
- UGT1A1: ExTRI2; PMID 29025858
- HDAC10: ExTRI2; PMID 38106051
- SLC4A2: ExTRI2; PMID 18188457
- ANGPT1: ExTRI2; PMID 24236097
- MIR200C: ExTRI2; PMID 22384255
- ZSCAN2: ExTRI2; PMID 35244684
- SELL: ExTRI2; PMID 32775616
- SPTB: ExTRI2; PMID 15371553
- FOXN3: ExTRI2; PMID 36450706
- MAPK3: ExTRI2; PMID 29313809
- PYGO2: ExTRI2; PMID 34234873
- CALB1: ExTRI2; PMID 30150605
- XRCC1: ExTRI2; PMID 30414852
- SPARC: ExTRI2; PMID 38106051
- PRKAA1: ExTRI2; PMID 24201285
- HMGB2: ExTRI2; PMID 29487276
- TGS1: ExTRI2; PMID 36866247
- PABPC1: ExTRI2; PMID 35346324
- TMPRSS11D: ExTRI2; PMID 23934153
- ZSCAN4: ExTRI2; PMID 26951377
- FUT7: ExTRI2; PMID 17075044
- ABL1 (ABL proto-oncogene 1, non-receptor tyrosine kinase): ExTRI2; PMID 16648821
- IL21 (interleukin 21): ExTRI2; PMID 30059018
- TP53AIP1: ExTRI2; PMID 15893728
- METTL16: ExTRI2; PMID 37817227
- MUC1: ExTRI2; PMID 20962044
- CYP2E1: ExTRI2; PMID 18537186
- NT5E: ExTRI2; PMID 32289379
- CTBP2: ExTRI2; PMID 16356938
- ISL1 (ISL LIM homeobox 1): ExTRI2; PMID 24610003
- CD4: ExTRI2; PMID 15189737, 18322012
- PINK1: ExTRI2; PMID 34288093
- HDGF: ExTRI2; PMID 31582403
- BCLAF1: ExTRI2; PMID 21454709
- HTT: ExTRI2; PMID 27989401
- PAPPA: ExTRI2; PMID 31990681
- KL: ExTRI2; PMID 28111052
- SST: ExTRI2; PMID 11689682
- PLK1: ExTRI2; PMID 36907496
- SLC51A: ExTRI2; PMID 26867564
- KRT10: ExTRI2; PMID 21901101
- LPCAT3: ExTRI2; PMID 37166352
- DDX17: ExTRI2; PMID 20663877
- SCO2: ExTRI2; PMID 23591450
- ILK (integrin linked kinase): ExTRI2; PMID 16987993
- MCAM: ExTRI2; PMID 25728681
- EREG (epiregulin): ExTRI2; PMID 25051172, 11768608
- PLEK (pleckstrin): ExTRI2; PMID 27829444
- POLB (DNA polymerase beta): ExTRI2; PMID 12453427
- LIG1: ExTRI2; PMID 32033115
- HDAC9: ExTRI2; PMID 30372441
- NFE2: ExTRI2; PMID 23717578
- IER3: ExTRI2; PMID 11844788
- SLC1A2: ExTRI2; PMID 34756885
- HOTAIR (HOX transcript antisense RNA): ExTRI2; PMID 28756022, 23375982
- CDK4: ExTRI2; PMID 32033115
- KATNB1: ExTRI2; PMID 29309117
- RUNX1: ExTRI2; PMID 14752096
- NCOA1: ExTRI2; PMID 8855229
- CDK14: ExTRI2; PMID 37599359
- PSME3: ExTRI2; PMID 24157709
- GPR183: ExTRI2; PMID 27829444
- OGG1: ExTRI2; PMID 29643057
- HMGCS1 (3-hydroxy-3-methylglutaryl-CoA synthase 1): ExTRI2; PMID 34444698
- CD38: ExTRI2; PMID 35354042
- IL3: ExTRI2; PMID 17891169
- HDAC11: ExTRI2; PMID 37663282
- WNT2 (Wnt family member 2): ExTRI2; PMID 35907249
- RS1: TRRUST; PMID 18927113
- TBX5: ExTRI2; PMID 32042871, 24147056
- TNFAIP3: ExTRI2; PMID 26247921
- CYP17A1 (cytochrome P450 family 17 subfamily A member 1): ExTRI2; PMID 17121866
- SETD5: ExTRI2; PMID 35063407
- BIRC3: ExTRI2; PMID 16926151
- PGAM4 (phosphoglycerate mutase family member 4): ExTRI2; PMID 36576012
- BTG2: ExTRI2; PMID 21292824
- ANXA2 (annexin A2): ExTRI2; PMID 38176486
- SLC2A4: ExTRI2; PMID 34813504, 22496345
- DLX6: ExTRI2; PMID 32951317
- XBP1: ExTRI2; PMID 20955178
- RBM47: ExTRI2; PMID 37660095
